MNXR103583: RE1941

Reaction: 9-cis-retinoate (MNXM1364383) + 2 H(+) (MNXM1) + 2 O2 (MNXM735438) + 2 NADPH (MNXM738702) = 4-oxo-9-cis-retinoate (MNXM163202) + 2 NADP(+) (MNXM5) + 3 H2O (WATER)
Mass and charge balanced.
Compounds:
- 9-cis-retinoate (MNXM1364383; chebi:78630), C20H27O2, charge -1, SMILES CC1=C(/C=C/C(C)=C\C=C\C(C)=C\C(=O)[O-])C(C)(C)CCC1
- H(+) (MNXM1; mnx:PROTON), H, charge 1, SMILES [H+]
- O2 (MNXM735438; chebi:15379), O2, charge 0, SMILES O=O
- NADPH (MNXM738702; chebi:57783), C21H26N7O17P3, charge -4, SMILES NC(=O)C1=CN([C@@H]2O[C@H](COP(=O)([O-])OP(=O)([O-])OC[C@H]3O[C@@H](N4C=NC5=C4N=CN=C5N)[C@H](OP(=O)([O-])[O-])[C@@H]3O)[C@@H](O)[C@H]2O)C=CC1
- 4-oxo-9-cis-retinoate (MNXM163202; biggM:CE5653), C20H25O3, charge -1, SMILES CC(C=CC1=C(C)CCC(=O)C1(C)C)=CC=CC(C)=CC(=O)[O-]
- NADP(+) (MNXM5; chebi:58349), C21H25N7O17P3, charge -3, SMILES NC(=O)C1=CC=C[N+]([C@@H]2O[C@H](COP(=O)([O-])OP(=O)([O-])OC[C@H]3O[C@@H](N4C=NC5=C4N=CN=C5N)[C@H](OP(=O)([O-])[O-])[C@@H]3O)[C@@H](O)[C@H]2O)=C1
- H2O (WATER; mnx:WATER), H2O, charge 0, SMILES [H]O[H]

The same reaction in each source database:
- BiGG RE1941C (RE1941): 3 H2O H2O + 2 Nicotinamide adenine dinucleotide phosphate + 4-oxo-9-cis-retinoate = 2 H+ + 2 Nicotinamide adenine dinucleotide phosphate - reduced + 2 O2 O2 + 9-cis-retinoate
- BiGG RE1941R (RE1941): 3 H2O H2O + 2 Nicotinamide adenine dinucleotide phosphate + 4-oxo-9-cis-retinoate = 2 H+ + 2 Nicotinamide adenine dinucleotide phosphate - reduced + 2 O2 O2 + 9-cis-retinoate
- VMH RE1941C: 2 O2 + 2 h + 2 Nicotinamide adenine dinucleotide phosphate - reduced + 9-cis-retinoate => 3 Water + 2 Nicotinamide adenine dinucleotide phosphate + 4-oxo-9-cis-retinoate
- VMH RE1941R: 2 O2 + 2 h + 2 Nicotinamide adenine dinucleotide phosphate - reduced + 9-cis-retinoate => 3 Water + 2 Nicotinamide adenine dinucleotide phosphate + 4-oxo-9-cis-retinoate
